saxagliptin
Rattus norvegicus, Comparative Toxicogenomics Database, MeSH C502994

Saxagliptin results in decreased expression of protein:
- Dpp4 (PMID 25446674)

Saxagliptin results in increased expression of protein:
- Nfe2l2 (PMID 25446674)

Interactions in context:
- saxagliptin inhibits the reaction [Rotenone results in decreased expression of BCL2 protein] (PMID 25446674)
- saxagliptin inhibits the reaction [Rotenone results in decreased expression of BDNF protein] (PMID 25446674)
- saxagliptin inhibits the reaction [Rotenone results in increased expression of CASP3 protein] (PMID 25446674)
- saxagliptin inhibits the reaction [Rotenone results in increased expression of CYCS protein] (PMID 25446674)
- saxagliptin inhibits the reaction [Rotenone results in increased expression of DPP4 protein] (PMID 25446674)
- saxagliptin inhibits the reaction [Oxygen deficiency results in increased expression of HMGB1 mRNA] (PMID 31629700)
- saxagliptin inhibits the reaction [Oxygen deficiency results in increased expression of HMGB1 protein] (PMID 31629700)
- saxagliptin promotes the reaction [Oxygen deficiency results in increased expression of HMOX1 mRNA] (PMID 31629700)
- saxagliptin promotes the reaction [Oxygen deficiency results in increased expression of HMOX1 protein] (PMID 31629700)
- saxagliptin inhibits the reaction [Rotenone results in increased expression of ICAM1 protein] (PMID 25446674)
- saxagliptin inhibits the reaction [Oxygen deficiency results in increased expression of MMP2 mRNA] (PMID 31629700)
- saxagliptin inhibits the reaction [Oxygen deficiency results in increased expression of MMP2 protein] (PMID 31629700)
- saxagliptin inhibits the reaction [Oxygen deficiency results in increased expression of MMP9 mRNA] (PMID 31629700)
- saxagliptin inhibits the reaction [Oxygen deficiency results in increased expression of MMP9 protein] (PMID 31629700)
- saxagliptin inhibits the reaction [Rotenone results in increased expression of MPO protein] (PMID 25446674)
- saxagliptin inhibits the reaction [Oxygen deficiency results in increased expression of MYD88 mRNA] (PMID 31629700)
- saxagliptin inhibits the reaction [Rotenone results in increased expression of NFE2L2 protein] (PMID 25446674)
- saxagliptin promotes the reaction [Oxygen deficiency results in increased expression of NFE2L2 mRNA] (PMID 31629700)
- saxagliptin promotes the reaction [Oxygen deficiency results in increased expression of NFE2L2 protein] (PMID 31629700)
- saxagliptin inhibits the reaction [Rotenone results in increased expression of NOS2 protein] (PMID 25446674)
- saxagliptin inhibits the reaction [Oxygen deficiency results in increased expression of NOX4 mRNA] (PMID 31629700)
- saxagliptin inhibits the reaction [Oxygen deficiency results in increased expression of NOX4 protein] (PMID 31629700)
- saxagliptin inhibits the reaction [Rotenone results in increased expression of RELA protein] (PMID 25446674)
- saxagliptin inhibits the reaction [Rotenone results in decreased expression of TH protein] (PMID 25446674)
- saxagliptin inhibits the reaction [Rotenone results in increased expression of TNF protein] (PMID 25446674)

Effects on cell and tissue processes:
- saxagliptin affects cAMP metabolic process, in Corpus Striatum (PMID 25446674)
- [saxagliptin affects cAMP metabolic process] which results in increased abundance of Cyclic AMP, in Corpus Striatum (PMID 25446674)
- saxagliptin inhibits the reaction [Rotenone affects cAMP metabolic process], in Corpus Striatum (PMID 25446674)
- saxagliptin inhibits the reaction [[Rotenone affects cAMP metabolic process] which results in decreased abundance of Cyclic AMP], in Corpus Striatum (PMID 25446674)
- saxagliptin inhibits the reaction [Oxygen deficiency results in decreased cellular metabolic process], in Myocytes, Cardiac, Cell Line (PMID 31629700)
- saxagliptin inhibits the reaction [Rotenone results in increased lipid oxidation], in Corpus Striatum (PMID 25446674)
- saxagliptin inhibits the reaction [[Rotenone results in increased lipid oxidation] which results in increased abundance of Thiobarbituric Acid Reactive Substances], in Corpus Striatum (PMID 25446674)
- saxagliptin inhibits the reaction [Oxygen deficiency results in increased mitochondrial depolarization], in Myocytes, Cardiac, Cell Line, Mitochondrial Membranes (PMID 31629700)
- saxagliptin inhibits the reaction [Rotenone results in decreased positive regulation of mitochondrial electron transport, NADH to ubiquinone], in Corpus Striatum (PMID 25446674)
- saxagliptin results in decreased positive regulation of multicellular organism growth (PMID 25446674)
- saxagliptin inhibits the reaction [Oxygen deficiency results in increased reactive oxygen species biosynthetic process], in Myocytes, Cardiac, Cell Line (PMID 31629700)
- saxagliptin inhibits the reaction [Rotenone affects regulation of ATP metabolic process], in Corpus Striatum (PMID 25446674)
- saxagliptin inhibits the reaction [Rotenone affects regulation of dopamine metabolic process], in Corpus Striatum (PMID 25446674)
- saxagliptin inhibits the reaction [[Rotenone affects regulation of dopamine metabolic process] which results in decreased abundance of Dopamine], in Corpus Striatum (PMID 25446674)
